Category: HeLa
Organism: Homo sapiens
Source: CSPA celltype, cell type

Members (343):
A2M, ABCA2, ABCC2, ABCC4, ACKR3, ACP2, ADAM10, ADAM15, ADCY9, ADGRE2, ADGRE5, ADGRG1, ADGRG2, ADGRG6, ALCAM, ALPP, ANO6, ANTXR1, APLP2, APMAP, APOH, ASPH, ATG9A, ATP1B1, ATP1B3, ATP6AP1, ATP6V0A1, ATP6V0A2, ATRAID, ATRN, AXL, B3GNT2, BPNT2, BSG, BST2, C1orf159, C4BPB, CADM1, CADM4, CALU, CD109, CD276, CD44, CD46, CD47, CD5, CD55, CD58, CD59, CD63
CD7, CD70, CD83, CDH10, CDH13, CDSN, CELSR1, CELSR2, CEMIP2, CHPF2, CHST12, CLDND1, CLMP, CLPTM1, CLPTM1L, CLU, CNNM2, CNNM4, COL12A1, COL5A1, COL5A2, COLGALT1, CPD, CPM, CRTAP, CSF2RA, CSPG4, CXADR, CXCL16, DAG1, DCBLD1, DSG2, ECE1, EFNA1, EFNA4, EFNA5, EGFR, ELFN2, EMP1, EMP3, ENPEP, EPHA2, EPHB2, EPHB4, ERBB2, ERMP1, F3, FAM174A, FAM234A, FAS
FAT1, FAT4, FGFR2, FKBP10, FKRP, FOLR1, GABRA2, GBA1, GDPD5, GGCX, GGT1, GLG1, GLMP, GNPTAB, GNS, GOLIM4, GOLM1, GOLM2, GPC1, GPNMB, GPR107, GPR155, GPR39, GXYLT1, HEG1, HGSNAT, HP, HS2ST1, HSP90B1, HSPG2, HYOU1, ICAM1, ICAM2, ICAM3, ICAM5, ICOSLG, IFNAR1, IFNAR2, IGF1R, IGF2R, IGSF3, IGSF8, IL10RB, IL17D, IL17RA, IL1RAP, IL4R, IL6ST, INSR, ITFG1
ITGA1, ITGA2, ITGA3, ITGA4, ITGA5, ITGA6, ITGAV, ITGB1, ITGB2, ITGB5, ITPR3, JAG1, JAG2, KIRREL1, L1CAM, LAMA1, LAMA5, LAMB1, LAMC1, LAMP1, LAMP2, LDLR, LGALS3BP, LIFR, LMAN2, LMAN2L, LMBRD1, LMNA, LNPEP, LRP1, LRP10, LTBR, LY6K, LYPD3, M6PR, MAN2A1, MBTPS2, MCAM, MCOLN1, MET, MIA3, MICA, MME, MPZL1, MPZL2, MRC2, MSLN, MST1R, MUC16, MYORG
NAGPA, NCLN, NCSTN, NECTIN1, NECTIN3, NEGR1, NEO1, NLGN4X, NOTCH2, NPC1, NPR1, NPR3, NPTN, NRP1, NT5E, NUP210, OLR1, OSMR, P3H1, P3H4, P4HA1, PA2G4, PACC1, PCDH1, PCDH17, PCDH7, PCDHA11, PCYOX1, PDE4B, PECAM1, PIEZO1, PIGS, PIGT, PLAUR, PLOD1, PLOD2, PLOD3, PLPP1, PLPP2, PLXNA1, PLXNB1, PLXNB2, PLXND1, PODXL, PODXL2, PON2, PPM1L, PPT1, PRNP, PROCR
PSAP, PTCH1, PTGFRN, PTGS2, PTPRC, PTPRF, PTPRJ, PTPRM, PTPRS, PVR, PXDN, RALY, RHBDF2, RNF13, RNF149, ROR2, RTN4, RTN4R, SCAP, SCARB1, SCARB2, SEL1L, SEZ6L2, SGCE, SLC11A2, SLC12A2, SLC12A6, SLC15A4, SLC19A1, SLC19A2, SLC1A4, SLC1A5, SLC22A4, SLC29A1, SLC2A1, SLC38A1, SLC39A10, SLC39A14, SLC39A6, SLC3A2, SLC43A3, SLC44A2, SLC45A4, SLC46A1, SLC4A7, SLC7A1, SLCO3A1, SLCO4A1, SORCS2, SPPL2A
SSR2, ST3GAL4, STEAP4, STIM1, STT3A, STT3B, SUN2, SYPL1, TBXA2R, TENM3, TFPI, TFRC, TGFBR2, TGFBR3, THBS1, TIMP1, TM2D1, TM2D3, TM9SF1, TM9SF3, TMED4, TMED9, TMEM132A, TMEM245, TMEM30A, TMEM87A, TMEM94, TMX3, TNFRSF1A, TOR1AIP2, TPBG, TRBV12-3, TSPAN13, TSPAN3, TSPAN8, TTYH3, TXNDC15, TYRO3, UGT8, UST, VASN, VSIG10, WNT5A